hsa-miR-30e-3p
Organism: Homo sapiens
Identifier: MIMAT0000693

Regulation collected from pathway and interaction resources:
- CTNNB1 (Catenin beta-1) induces transcription of hsa-miR-30e-3p [TransmiR; PMID 20372961]
- EGR1 (Early growth response protein 1) regulates transcription of hsa-miR-30e-3p [TransmiR; PMID 20811575]
- GATA2 (Endothelial transcription factor GATA-2) induces transcription of hsa-miR-30e-3p [TransmiR; PMID 27780851]
- GATA6 (Transcription factor GATA-6) represses transcription of hsa-miR-30e-3p [TransmiR; PMID 25950484]
- LEF1 (Lymphoid enhancer-binding factor 1) induces transcription of hsa-miR-30e-3p [TransmiR; PMID 20372961]